Biotransformation rule bt0335: trans-D2-Enoyl-CoA -> 3-Hydroxyacyl-CoA (EAWAG-BBD)

Aerobic Likelihood: Likely
EAWAG-BBD Reaction(s):
- 5-Carboxy-2-pentenoyl-CoA (CC(C)(COP(O)(=O)OP(O)(=O)OCC1OC(C(O)C1OP(O)(O)=O)n1cnc2c(N)ncnc12)C(O)C(=O)NCCC(=O)NCCSC(=O)\C=C\CCC([O-])=O) + H2O => (3S)-3-Hydroxyadipyl-CoA (CC(C)(COP(O)(=O)OP(O)(=O)OC[C@H]1O[C@H]([C@H](O)[C@@H]1OP(O)(O)=O)n1cnc2c(N)ncnc12)[C@@H](O)C(=O)NCCC(=O)NCCSC(=O)CC(O)CCC([O-])=O); catalysed by enoyl-CoA hydratase (EC 4.2.1.17).
- Crotonoyl-CoA (C\C=C\C(=O)SCCNC(=O)CCNC(=O)[C@H](O)C(C)(C)COP(O)(=O)OP(O)(=O)OC[C@H]1O[C@H]([C@H](O)[C@@H]1OP(O)(O)=O)n1cnc2c(N)ncnc12) + H2O => (3S)-3-Hydroxybutyryl-CoA (C[C@H](O)CC(=O)SCCNC(=O)CCNC(=O)[C@H](O)C(C)(C)COP(O)(=O)OP(O)(=O)OC[C@H]1O[C@H]([C@H](O)[C@@H]1OP(O)(O)=O)n1cnc2c(N)ncnc12); catalysed by enoyl-CoA hydratase (EC 4.2.1.17); reference: Kurosawa T, Sato M, Yoshimura T, Jiang LL, Hashimoto T, Tohma M. Biol Pharm Bull (1997) 20(3): 295-7.
- 2,3-Didehydro-pimeloyl-CoA (CC(C)(COP(O)(=O)OP(O)(=O)OC[C@H]1O[C@H]([C@H](O)[C@@H]1OP(O)(O)=O)n1cnc2c(N)ncnc12)[C@@H](O)C(=O)NCCC(=O)NCCSC(=O)\C=C\CCCC([O-])=O) + H2O => 3-Hydroxypimelyl-CoA (CC(C)(COP(O)(=O)OP(O)(=O)OCC1OC(C(O)C1OP(O)(O)=O)n1cnc2c(N)ncnc12)C(O)C(=O)NCCC(=O)NCCSC(=O)CC(O)CCCC([O-])=O); catalysed by enoyl-CoA hydratase (EC 4.2.1.17); reference: Harwood CS, Gibson J. J Bacteriol (1997) 179(2): 301-9.
- 2-Methylhex-2-enoyl-CoA (CCC\C=C(/C)C(=O)SCCNC(=O)CCNC(=O)[C@H](O)C(C)(C)COP(O)(=O)OP(O)(=O)OC[C@H]1O[C@H]([C@H](O)[C@@H]1OP(O)(O)=O)n1cnc2c(N)ncnc12) + H2O => 3-Hydroxy-2-methylhexanoyl-CoA (CCCC(O)C(C)C(=O)SCCNC(=O)CCNC(=O)[C@H](O)C(C)(C)COP(O)(=O)OP(O)(=O)OC[C@H]1O[C@H]([C@H](O)[C@@H]1OP(O)(O)=O)n1cnc2c(N)ncnc12); catalysed by 2-methylhex-2-enoyl-CoA hydratase (EC 4.2.1.-); reference: Wilkes H, Rabus R, Fischer T, Armstroff A, Behrends A, Widdel F. Arch Microbiol (2002) 177(3): 235-43.
- (2E)-5-Methylhexa-2,4-dienoyl-CoA (CC(C)=C\C=C\C(=O)SCCNC(=O)CCNC(=O)[C@H](O)C(C)(C)COP(O)(=O)OP(O)(=O)OC[C@H]1O[C@H]([C@H](O)[C@@H]1OP(O)(O)=O)n1cnc2c(N)ncnc12) + H2O => 3-Hydroxy-5-methylhex-4-enoyl-CoA (CC(C)=CC(O)CC(=O)SCCNC(=O)CCNC(=O)[C@H](O)C(C)(C)COP(O)(=O)OP(O)(=O)OC[C@H]1O[C@H]([C@H](O)[C@@H]1OP(O)(O)=O)n1cnc2c(N)ncnc12); catalysed by enoyl-CoA hydratase (EC 4.2.1.17); reference: Aguilar JA, Zavala AN, Diaz-Perez C, Cervantes C, Diaz-Perez AL, Campos-Garcia J. Appl Environ Microbiol (2006) 72(3): 2070-9.
- 4-Methyloct-2-enoyl-CoA (CCCCC(C)\C=C\C(=O)SCCNC(=O)CCNC(=O)[C@H](O)C(C)(C)COP(O)(=O)OP(O)(=O)OC[C@H]1O[C@H]([C@H](O)[C@@H]1OP(O)(O)=O)n1cnc2c(N)ncnc12) + H2O => 3-Hydroxy-4-methyloctanoyl-CoA (CCCCC(C)C(O)CC(=O)SCCNC(=O)CCNC(=O)[C@H](O)C(C)(C)COP(O)(=O)OP(O)(=O)OC[C@H]1O[C@H]([C@H](O)[C@@H]1OP(O)(O)=O)n1cnc2c(N)ncnc12); catalysed by 4-methyloct-2-enoyl-CoA hydratase (EC 4.2.1.-); reference: Wilkes H, Rabus R, Fischer T, Armstroff A, Behrends A, Widdel F. Arch Microbiol (2002) 177(3): 235-43.
- 2,4,4-Trimethylpent-2-enoyl-CoA (C\C(=C/C(C)(C)C)C(=O)SCCNC(=O)CCNC(=O)[C@H](O)C(C)(C)COP(O)(=O)OP(O)(=O)OC[C@H]1O[C@H]([C@H](O)[C@@H]1OP(O)(O)=O)n1cnc2c(N)ncnc12) + H2O => 2,4,4-Trimethyl-3-hydroxypentanoyl-CoA (CC(C(O)C(C)(C)C)C(=O)SCCNC(=O)CCNC(=O)[C@H](O)C(C)(C)COP(O)(=O)OP(O)(=O)OC[C@H]1O[C@H]([C@H](O)[C@@H]1OP(O)(O)=O)n1cnc2c(N)ncnc12); catalysed by 2,4,4-trimethylpent-2-enoyl-CoA hydratase (EC 4.2.1.-); reference: Solano-Serena F, Marchal R, Heiss S, Vandecasteele JP. J Appl Microbiol (2004) 97(3): 629-39.
Comments:
Hydration step of beta-oxidation. This rule is part of the beta oxidation super rule.
Similarities:
bt0021: 1-Oxo 2- or 3-ene derivative --> 1-Oxo-3-hydroxy derivative